Regulon: FdsR regulon
Species: Bordetella petrii DSM 12804
Database: RegPrecise 3
Biological process: Formate oxydation
Effector: Formate
Regulator family: ModE
Regulator locus tag: Bpet3682
Regulog: FdsR - Alcaligenaceae
Regulator type: Transcription factor
Regulation mode: repressor (activator)
Size: 7 genes in 2 operons
Method: comparative genomics reconstruction; positions are relative to the first gene's start codon

Regulated operons:
Operon fdsR-moaA
  Site: ATATGCTGTTAAAAACATAT at -88 (score 6.1)
  fdsR (Bpet3682): Formate dehydrogenase transcriptional regulator FdsR, ModE family
  moaA (Bpet3681): Molybdenum cofactor biosynthesis protein MoaA
Operon fdsG-fdsB-fdsA-fdsC-fdsD
  Sites: ATATGTCATTAATTTCTTAT at -172 (score 5.8); ATATGTTTTTAACAGCATAT at -95 (score 6.1)
  fdsG (Bpet3683): NAD-dependent formate dehydrogenase (EC 1.2.1.2), gamma subunit
  fdsB (Bpet3684): NAD-dependent formate dehydrogenase (EC 1.2.1.2), beta subunit
  fdsA (Bpet3685): NAD-dependent formate dehydrogenase (EC 1.2.1.2), alpha subunit
  fdsC (Bpet3686): NAD-dependent formate dehydrogenase (EC 1.2.1.2), accessory protein
  fdsD (Bpet3687): NAD-dependent formate dehydrogenase (EC 1.2.1.2), delta subunit
